Uncharacterized oxidoreductase YdhV (ydhV, b1673, UniProt P76192)

Organism: Escherichia coli K-12 MG1655
EC: 1.2.7.-
General function: oxidoreductase activity, acting on the aldehyde or oxo group of donors, iron-sulfur protein as acceptor

Gene Ontology
Function: 4 iron, 4 sulfur cluster binding; electron carrier activity; metal ion binding; oxidoreductase activity, acting on the aldehyde or oxo group of donors, iron-sulfur protein as acceptor